Text mining of the figure suggests these Homo sapiens genes: SLC5A1, SLC2A2, GCG, GLP1R, ZGLP1, DSPP, SLC6A7, POR, VDAC2, GRP, LSM4, LGALSL, UCMA, CALM1, CALM2, CALM3, KRIT1, CAMKMT, SLC29A4, POU2F1, SLC22A1, SLC6A4, CAMP

Caption: Some of the actions of metformin in the gastrointestinal tract. (1) Effects on glucose uptake and absorption. On the one hand, metformin inhibits the absorption of glucose from the intestinal lumen into the bloodstream by decreasing the expression of SGLT1 on the apical membrane of enterocytes, and on the other hand, metformin translocates GLUT2, which is located on the basolateral membrane of enterocytes, to the apical membrane and promotes glucose uptake from the blood into the intestinal lumen. (2) Increased GLP-1 secretion. Metformin promotes GLP-1 secretion from L cells by increasing glucose transporter protein expression, inhibiting DPP4 activation, regulating bile acid concentration, and mediating PEN2 protein, M3 cholinergic receptors and GRP receptors, after which GLP-1 binds to GLP-1 receptors on pancreatic islet cells and increases cAMP levels, followed by glucose regulation through inhibition of glucagon secretion and enhancement of insulin secretion. (3) Alteration of the gut microbiome. Gut microbiome is altered with metformin use. (4) Metformin transporter proteins. Metformin is absorbed into the interstitium mainly via OCT1, PMAT and SERT in the small intestine. (5) Modulation of immune response. Metformin can modulate intestinal immune responses by altering the composition of the gut microbiota, particularly through the suppression of pro-inflammatory cytokines and the downregulation of the NF-κB signaling pathway, thereby achieving immunomodulation. In vitro experiments, metformin inhibited monocyte to macrophage differentiation. The upward arrows indicate increases, the downward arrows indicate decreases. SGLT1, sodium-glucose transporter 1; GLUT2, glucose transporter 2; GRP: gastrin-releasing peptide; GLP-1, glucagon-like peptide-1; DPP4, dipeptidyl peptidase-4; GLP-1R, glucagon-like peptide-1 receptor; cAMP, cyclic adenosine monophosphate; OCT1, organic cation transporter 1; PMAT, plasma membrane monoamine transporter; SERT, serotonin transporter; NF-κB, nuclear factor kappa-B. Image created with BioRender.com, with permission.
Paper: Understanding the action mechanisms of metformin in the gastrointestinal tract. Meihui Cheng, et al. Front Pharmacol. 2024;15:1347047. PMC11010946, F1
Pathway figure: Understanding the action mechanisms of metformin in the gastrointestinal tract
